Signed signalling graph, receptors to effectors. Organism: Homo sapiens.

- CCL26 (any of CCL26, CXCL13, CCL27, CXCL1, CXCL2, CXCL3, CXCL8, CXCL10, CCL4L1, CCL3L3, CXCL9, PF4, PF4V1, PPBP, CCL28, CXCL16, CCL1, CCL2, CCL3, CCL3L1, CCL4, CCL5, CCL7, CCL8, CCL11, CCL13, CCL14, CCL15, CCL16, CCL17, CCL18, CCL19, CCL20, CCL21, CCL22, CCL23, CCL24, CCL25, CXCL6, CXCL11, CXCL5, XCL1, CX3CL1, CXCL12, XCL2, CXCL14, CCL4L2) activates (+) CXCR6 ARRB1
- GRK7 (any of GRK7, GRK2, GRK3, GRK4, GRK5, GRK6, GRK1) activates (+) CXCR6 ARRB1
- CXCR6 ARRB1 (any of CXCR6, CCR9, CCR1, CCR3, CCR4, CCR5, CCR6, CCR7, CCR8, CX3CR1, CCR10, XCR1, CXCR3, CXCR1, CXCR2, CXCR5, CCR2, CXCR4, ARRB1, ARRB2) activates (+) GNAI1; JAK2
- JAK2 (any of JAK2, JAK3) activates (+) STAT1
- STAT1 (any of STAT1, STAT2, STAT3, STAT5B) activates (+) Host-virus interaction / Transcription regulation
- GNAI1 (any of GNAI1, GNAI2, GNAI3) activates (+) GNB5; FGR
- GNAI1 (any of GNAI1, GNAI2, GNAI3) inhibits (-) ADCY1
- ADCY1 (any of ADCY1, ADCY2, ADCY3, ADCY5, ADCY6, ADCY7, ADCY8, ADCY9, ADCY4) activates (+) PRKACA
- PRKACA (any of PRKACA, PRKACB, PRKACG) activates (+) Apoptosis
- FGR (any of FGR, HCK, LYN, SRC) activates (+) PIK3R5; SHC2 GRB2; ELMO1 DOCK2; CRK PTK2B; ITK; PTK2 BCAR1; PXN PTK2B
- CRK PTK2B (any of CRK, CRKL, PTK2B) activates (+) Angiogenesis
- ELMO1 DOCK2 activates (+) RAC1
- SHC2 GRB2 (any of SHC2, SHC4, SHC3, SHC1, GRB2) activates (+) GRB2 SOS1
- GRB2 SOS1 (any of GRB2, SOS1, SOS2) activates (+) HRAS
- GNB5 (any of GNB5, GNB1, GNB2, GNB3, GNG3, GNG4, GNG5, GNG7, GNG10, GNG11, GNGT1, GNGT2, GNG13, GNG2, GNG12, GNB4, GNG8) activates (+) PIK3R5; PLCB1; PREX1
- PLCB1 (any of PLCB1, PLCB2, PLCB3, PLCB4) activates (+) diglyceride; 1D-myo-inositol 1,4,5-trisphosphate; PRKCB
- 1D-myo-inositol 1,4,5-trisphosphate activates (+) calcium atom
- calcium atom activates (+) RASGRP2; PRKCB
- diglyceride activates (+) RASGRP2; PRKCB
- PRKCB (any of PRKCB, PRKCD) activates (+) NCF1
- RASGRP2 activates (+) RAP1A
- RAP1A (any of RAP1A, RAP1B) activates (+) CDC42
- PIK3R5 (any of PIK3R5, PIK3CA, PIK3CB, PIK3CD, PIK3CG, PIK3R1, PIK3R2, PIK3R3) activates (+) ITK; AKT3; HRAS; PRKCZ; PREX1; PTK2 BCAR1
- PTK2 BCAR1 activates (+) PXN PTK2B
- PXN PTK2B activates (+) Cell adhesion / Angiogenesis
- PREX1 activates (+) RAC1
- PRKCZ activates (+) MAPK1
- HRAS (any of HRAS, KRAS, NRAS) activates (+) RAF1
- RAF1 (any of RAF1, BRAF) activates (+) MAP2K1
- MAP2K1 activates (+) MAPK1
- MAPK1 (any of MAPK1, MAPK3) activates (+) Host-virus interaction
- AKT3 (any of AKT3, AKT1, AKT2) activates (+) CHUK
- AKT3 (any of AKT3, AKT1, AKT2) inhibits (-) FOXO3; GSK3A
- GSK3A (any of GSK3A, GSK3B) activates (+) Glycogen metabolism
- FOXO3 activates (+) Apoptosis
- CHUK (any of CHUK, IKBKB, IKBKG) activates (+) NFKBIA
- NFKBIA (any of NFKBIA, NFKBIB) activates (+) NFKB1
- NFKB1 (any of NFKB1, RELA) activates (+) Apoptosis / Host-virus interaction
- ITK activates (+) VAV3
- VAV3 (any of VAV3, VAV1, VAV2) activates (+) CDC42; RAC1; RHOA
- RHOA activates (+) ROCK1
- ROCK1 (any of ROCK1, ROCK2) activates (+) Apoptosis / Biological rhythms
- CDC42 activates (+) WAS; PARD3 PRKCZ TIAM1; PAK1
- PARD3 PRKCZ TIAM1 activates (+) Cell cycle / Inflammatory response
- WAS (any of WAS, WASL) activates (+) Transcription regulation
- TIAM1 activates (+) RAC1
- RAC1 (any of RAC1, RAC2) activates (+) PAK1
- PAK1 activates (+) Apoptosis

Genes (187): ADCY1, ADCY2, ADCY3, ADCY4, ADCY5, ADCY6, ADCY7, ADCY8, ADCY9, AKT1, AKT2, AKT3, ARRB1, ARRB2, BCAR1, BRAF, CCL1, CCL11, CCL13, CCL14, CCL15, CCL16, CCL17, CCL18, CCL19, CCL2, CCL20, CCL21, CCL22, CCL23, CCL24, CCL25, CCL26, CCL27, CCL28, CCL3, CCL3L1, CCL3L3, CCL4, CCL4L1, CCL4L2, CCL5, CCL7, CCL8, CCR1, CCR10, CCR2, CCR3, CCR4, CCR5, CCR6, CCR7, CCR8, CCR9, CDC42, CHUK, CRK, CRKL, CX3CL1, CX3CR1, CXCL1, CXCL10, CXCL11, CXCL12, CXCL13, CXCL14, CXCL16, CXCL2, CXCL3, CXCL5, CXCL6, CXCL8, CXCL9, CXCR1, CXCR2, CXCR3, CXCR4, CXCR5, CXCR6, DOCK2, ELMO1, FGR, FOXO3, GNAI1, GNAI2, GNAI3, GNB1, GNB2, GNB3, GNB4, GNB5, GNG10, GNG11, GNG12, GNG13, GNG2, GNG3, GNG4, GNG5, GNG7, GNG8, GNGT1, GNGT2, GRB2, GRK1, GRK2, GRK3, GRK4, GRK5, GRK6, GRK7, GSK3A, GSK3B, HCK, HRAS, IKBKB, IKBKG, ITK, JAK2, JAK3, KRAS, LYN, MAP2K1, MAPK1, MAPK3, NCF1, NFKB1, NFKBIA, NFKBIB, NRAS, PAK1, PARD3, PF4, PF4V1, PIK3CA, PIK3CB, PIK3CD, PIK3CG, PIK3R1, PIK3R2, PIK3R3, PIK3R5, PLCB1, PLCB2, PLCB3, PLCB4, PPBP, PREX1, PRKACA, PRKACB, PRKACG, PRKCB, PRKCD, PRKCZ, PTK2, PTK2B, PXN, RAC1, RAC2, RAF1, RAP1A, RAP1B, RASGRP2, RELA, RHOA, ROCK1, ROCK2, SHC1, SHC2, SHC3, SHC4, SOS1, SOS2, SRC, STAT1, STAT2, STAT3, STAT5B, TIAM1, VAV1, VAV2, VAV3, WAS, WASL, XCL1, XCL2, XCR1

Pathway: Chemokine signaling pathway